# Guanylyl cyclase-activating protein 3 (gene GUCA1C, UniProt O95843, HMDBP07724, locus 3q13.1); also called GCAP 3, Guanylate cyclase activator 1C

Organism: Homo sapiens
General function: Involved in calcium ion binding
Specific function: Stimulates guanylyl cyclase 1 (GC1) and GC2 when free calcium ions concentration is low and inhibits guanylyl cyclases when free calcium ions concentration is elevated. This Ca(2+)- sensitive regulation of guanylyl cyclase (GC) is a key event in recovery of the dark state of rod photoreceptors following light exposure
Domains: efhand (PF00036)

## Associated metabolites
Calcium

## Gene Ontology
Function: cation binding; ion binding; metal ion binding; binding; calcium ion binding

## References
PMID 10037746, PMID 16626734